Cadmium to electron transfer in complex III
KEGG network element N01395, Homo sapiens
Type: Env factor

Definition
Cd -| CxIII

Steps
1. Cd (Cadmium) inhibits CxIII (UQCRFS1+MT-CYB+CYC1+UQCRC1+UQCRC2+(UQCRHL, UQCRH)+UQCRB+UQCRQ+UQCR10+UQCR11).

Perturbants
* C01413 (Cd)  Cadmium

Genes
* UQCRFS1; ubiquinol-cytochrome c reductase, Rieske iron-sulfur polypeptide 1 (GeneID 7386)
* CYTB; cytochrome b (GeneID 4519)
* CYC1; cytochrome c1 (GeneID 1537)
* UQCRC1; ubiquinol-cytochrome c reductase core protein 1 (GeneID 7384)
* UQCRC2; ubiquinol-cytochrome c reductase core protein 2 (GeneID 7385)
* UQCRHL; ubiquinol-cytochrome c reductase hinge protein like (GeneID 440567)
* UQCRH; ubiquinol-cytochrome c reductase hinge protein (GeneID 7388)
* UQCRB; ubiquinol-cytochrome c reductase binding protein (GeneID 7381)
* UQCRQ; ubiquinol-cytochrome c reductase complex III subunit VII (GeneID 27089)
* UQCR10; ubiquinol-cytochrome c reductase, complex III subunit X (GeneID 29796)
* UQCR11; ubiquinol-cytochrome c reductase, complex III subunit XI (GeneID 10975)

Network maps
* Mitochondrial ROS formation (cancer) (nt06252)

Pathways
* Chemical carcinogenesis - reactive oxygen species (hsa05208)

Diseases
* Non-small cell lung cancer (H00014)
* Small cell lung cancer (H00013)
* Renal cell carcinoma (H00021)
* Prostate cancer (H00024)

References
* Henkler F et al. The role of oxidative stress in carcinogenesis induced by metals and xenobiotics. Cancers (Basel) 2:376-96 (2010) doi:10.3390/cancers2020376
* Wang Y et al. Cadmium inhibits the electron transfer chain and induces reactive oxygen species. Free Radic Biol Med 36:1434-43 (2004) doi:10.1016/j.freeradbiomed.2004.03.010
* Waalkes MP. Cadmium carcinogenesis. Mutat Res 533:107-20 (2003) doi:10.1016/j.mrfmmm.2003.07.011
